# Chicoric acid
KEGG compound C10437

[Properties]
* Formula: C22H18O12
* Exact mass: 474.0798
* Mol weight: 474.37

[Cross-references]
* CAS: 70831-56-0
* PubChem: 12622
* KNApSAcK: C00002723 C00034818
* PDB-CCD: GKP[PDBj]
* NIKKAJI: J749.364I
